ywhag1 (ZFIN:ZDB-GENE-011115-1)
Organism: Danio rerio
Type: Gene Ontology causal activity model

Annotated activities:
- ywhag1 acts causally upstream of or within brain development [PMID 20146355]
- ywhag1 acts causally upstream of or within heart development [PMID 20146355]